EC 1.14.14.52: (S)-limonene 7-monooxygenase (BRENDA)
Reaction: (S)-limonene + [reduced NADPH-hemoprotein reductase] + O2 = (-)-perillyl alcohol + [oxidized NADPH-hemoprotein reductase] + H2O
Class: Oxidoreductases > Acting on paired donors, with incorporation or reduction of molecular oxygen > With reduced flavin or flavoprotein as one donor, and incorporation of one atom of oxygen into the other donor
Synonyms: (-)-limonene 7-monooxygenase, (-)-limonene hydroxylase, (-)-limonene,NADPH:oxygen oxidoreductase (7-hydroxylating, (-)-limonene-7-hydroxylase, More, oxygenase, (-)-limonene mono-
KEGG pathways: Biosynthesis of secondary metabolites; Limonene and pinene degradation; Monoterpenoid biosynthesis
MetaCyc pathways: perillyl aldehyde biosynthesis

Protein in Perilla frutescens: studied in [Karp 1990, Mau 2010]
Reaction and mechanism in Perilla frutescens: (S)-limonene + [reduced NADPH-hemoprotein reductase] + O2 = (-)-perillyl alcohol + [oxidized NADPH-hemoprotein reductase] + H2O (side-chain hydroxylation, mixed-function oxygenase) [Karp 1990]
Natural substrates and products in Perilla frutescens: (-)-limonene + NADPH + O2 -> perillyl alcohol + NADP+ + H2O (one of the key reactions of oxygenated monoterpenes, perillyl aldehyde biosynthesis) [Karp 1990]; (S)-limonene + NADPH + H+ + O2 -> (-)-perillyl alcohol + NADP+ + H2O [Mau 2010]
Substrates and products in Perilla frutescens: (+)-limonene + NADPH + O2 -> perillyl alcohol + NADP+ + H2O (hydroxylation at the same rate as (-)-limonene) [Karp 1990]; (-)-limonene + NADPH + O2 -> perillyl alcohol + NADP+ + H2O (highly specific) [Karp 1990]; no substrates: isolimonenes, terpinolene, alpha- or beta-phellandrene, alpha- or beta-terpinene, bicyclic monoterpenes: pinene, sabinene, alpha-thujene, p-cymene, cis- or trans-p-menthane, p-menth-1-ene, i.e. 8,9-dihydrolimonene [Karp 1990]; the kinetically competent recombinant protein produces a mixture of C3-, C6- and C7-hydroxylated limonene derivatives, i.e. (-)-perillyl alcohol, (-)-trans-isopiperitenol, and (-)-trans-carveol, with a distribution of 33%, 14% and 53%, respectively, thus it performs the reaction of EC 1.14.13.47 and 1.14.13.48, overview [Mau 2010]
Cofactors in Perilla frutescens: cytochrome P450 (heme-thiolate protein, 0.2-0.9 nmol per mg protein) [Karp 1990]; NADH (5.3% as effective as NADPH) [Karp 1990]; NADPH [Karp 1990, Mau 2010]
Activators (+) in Perilla frutescens: FAD (plus FMN, 0.005 mM each, activation) [Karp 1990]; FMN (plus FAD, 0.005 mM each, activation) [Karp 1990]
Inhibitors (-) in Perilla frutescens: 5,11-Dimethyl-6H-pyrido[4,3-b]carbazole [Karp 1990]; clotrimazole (i.e. 1-[chloro-alpha,alpha-diphenyl]imidazole, mixed-type, weak) [Karp 1990]; CO (CO:O2 ratio of 9:1, photoreversible) [Karp 1990]; cytochrome c (strong) [Karp 1990]; Metyrapone (i.e. 2-methyl-1,2-di-3-pyridyl-1-propanone, moderate) [Karp 1990]; miconazole (i.e. 1-[2,4-dichloro-beta-([2,4-di-chlorobenzyl]oxy)phenethyl]-imidazole, mixed-type, weak) [Karp 1990]; no inhibition: ancymidol, imidazole, up to 5 mM [Karp 1990]; NADP+ (2 mM) [Karp 1990]; SKF 525A (i.e. 2-diethyl-aminoethyl-2,2-diphenylvalerate, moderate) [Karp 1990]
KM in Perilla frutescens: 0.021 mM for (-)-limonene [Karp 1990]
Specific activity in Perilla frutescens: 0.0001567 µmol/min/mg [Karp 1990]
Localisation in Perilla frutescens: microsome [Mau 2010]
Source tissue in Perilla frutescens: leaf epidermis (oil glands on abaxial surface) [Karp 1990]; leaf [Mau 2010]; peltate gland [Mau 2010]
Variants in Perilla frutescens: construction of a chimeric mutant enzyme by fusion of the N-terminal membrane insertion domain of the limonene-3-hydroxylase into limonene 7-hydroxylase. The kinetically competent recombinant protein produces a mixture of C3-, C6- and C7-hydroxylated limonene derivatives with a distribution of 33%, 14% and 53%, respectively [Mau 2010]
pH optimum in Perilla frutescens: 7.8 [Karp 1990]; 7.6 (recombinant chimeric mutant enzyme) [Mau 2010]
pH range in Perilla frutescens: 7.3-8.3 (about half-maximal activity at pH 7.3 and 8.3) [Karp 1990]; 6.75-8.5 (half-maximal activity at pH 6.75 and 8.5, recombinant chimeric mutant enzyme) [Mau 2010]
Temperature optimum in Perilla frutescens: 32 °C [Karp 1990]
Cloning in Perilla frutescens: DNA and amino acid sequence determination and analysis, expression in Escherichia coli as a chimeric protein fused with the N-terminal membrane insertion domain of the limonene-3-hydroxylase [Mau 2010]
Names used in Perilla frutescens: (-)-limonene-7-hydroxylase [Mau 2010]; the enzyme is a cytochrome P450 limonene hydroxylase [Mau 2010]

Protein in Mycobacterium sp.: HXN-1500 [van Beilen 2005]
Natural substrates and products in Mycobacterium sp.: (-)-(S)-limonene + NADPH + O2 -> (-)-perillyl alcohol + NADP+ + H2O [van Beilen 2005]
Localisation in Mycobacterium sp.: soluble [van Beilen 2005]
Subunits in Mycobacterium sp.: x * 48000, SDS-PAGE [van Beilen 2005]
Molecular weight in Mycobacterium sp.: 48000 Da (x * 48000, SDS-PAGE) [van Beilen 2005]
pH optimum in Mycobacterium sp.: 7 [van Beilen 2005]
pH range in Mycobacterium sp.: 5.5-8 (almost no activity at pH 5.5 and pH 8.0, respectively) [van Beilen 2005]
Thermal stability in Mycobacterium sp.: 50% loss of activity after 6 h [van Beilen 2005]
Cloning in Mycobacterium sp.: expression in n-octane grown Pseudomonas putida [van Beilen 2005]
Purification in Mycobacterium sp.: ammonium sulfate, phenyl Sepharose, Source Q15 [van Beilen 2005]

Protein in Mycobacterium sp. HXN-1500: HXN-1500 [van Beilen 2005]
Natural substrates and products in Mycobacterium sp. HXN-1500: (-)-(S)-limonene + NADPH + O2 -> (-)-perillyl alcohol + NADP+ + H2O [van Beilen 2005]

References:
[Karp 1990] Karp, F.; Mihaliak, C.A.; Harris, J.L.; Croteau, R. Monoterpene biosynthesis: specificity of the hydroxylations of (-)-limonene by enzyme preparations from peppermint (Mentha piperita), spearmint (Mentha spicata), and perilla (Perilla frutescens) leaves (1990), Arch. Biochem. Biophys., 276, 219-226.
[van Beilen 2005] van Beilen, J.B.; Holtackers, R.; Luscher, D.; Bauer, U.; Witholt, B.; Duetz, W.A. Biocatalytic production of perillyl alcohol from limonene by using a novel Mycobacterium sp. cytochrome P450 alkane hydroxylase expressed in Pseudomonas putida (2005), Appl. Environ. Microbiol., 71, 1737-1744.
[Mau 2010] Mau, C.J.; Karp, F.; Ito, M.; Honda, G.; Croteau, R.B. A candidate cDNA clone for (-)-limonene-7-hydroxylase from Perilla frutescens (2010), Phytochemistry, 71, 373-379.